Reaction: 5,6,7,8-tetrahydrofolate:NAD+ oxidoreductase
KEGG reaction R00937

Equation
Tetrahydrofolate + 2 NAD+ <=> Folate + 2 NADH + 2 H+

Compounds
  NAD+ (C00003, C21H28N7O14P2)
  NADH (C00004, C21H29N7O14P2)
  H+ (C00080, H)
  Tetrahydrofolate (C00101, C19H23N7O6)
  Folate (C00504, C19H19N7O6)

Substrate-product pairs
  NAD+ / NADH (RC00001)
  Tetrahydrofolate / Folate (RC00110)

Pathways
  One carbon pool by folate (map00670)
  Folate biosynthesis (map00790)
  Metabolic pathways (map01100)
  Biosynthesis of cofactors (map01240)

Enzymes
  dihydrofolate reductase (EC 1.5.1.3)

Orthologs
  dihydrofolate reductase (DHFR, folA, K00287): human DHFR, DHFR2; budding yeast DFR1; E. coli folA
  dihydrofolate reductase / thymidylate synthase (DHFR-TS, K13998): Arabidopsis THY-1, AT2G21550, THY-2
  dihydrofolate reductase (trimethoprim resistance protein) (dfrA1, dhfr, K18589)
  dihydrofolate reductase (trimethoprim resistance protein) (dfrA12, dhfr, K18590)
  dihydrofolate reductase (trimethoprim resistance protein) (dfrD, dhfr, K18591)
  dihydrofolate reductase (trimethoprim resistance protein) (dfrA10, dfr10, K19643)
  dihydrofolate reductase (trimethoprim resistance protein) (dfrA19, dfrA18, K19644)

Comment
  two-step reaction (see R00936+R02235)
  NADP+ (see R00940)
